Organism: Streptomyces coelicolor A3(2)
Source: Abasy Atlas

Activated targets (5):
- SCO2701: weak evidence
- SCO2700: strong evidence
- SCO3323, RNA polymerase sigma factor: weak evidence
- SCO2699: strong evidence
- sti1 (SCO0762): weak evidence

Targets with no stated sign (5):
- SCO1541, regulator: weak evidence
- SCO3926, regulator: weak evidence
- redD (SCO5877), transcriptional regulator RedD: strong evidence
- SCO2924: weak evidence
- actII-4 (SCO5085), actinorhodin cluster activator protein: strong evidence

Regulon: SCO2792 regulon
